Reaction: N-terminal L-aspartyl-[protein] (MNXM1090497) + L-Leucyl-tRNA(Leu) (MNXM739505) = N-terminal L-leucyl-L-aspartyl-[protein] (MNXM1090502) + tRNA(Leu) (MNXM1091234)
Not balanced or not checked.
Compounds:
- N-terminal L-aspartyl-[protein] (MNXM1090497; rheaG:12669)
- L-Leucyl-tRNA(Leu) (MNXM739505; biggM:leutrna), C16H24N6O4*, charge 1, SMILES [*]CC1OC(N2C=NC3=C2N=CN=C3N)C(OC(=O)C([NH3+])CC(C)C)C1O
- N-terminal L-leucyl-L-aspartyl-[protein] (MNXM1090502; rheaG:12674)
- tRNA(Leu) (MNXM1091234; rheaG:9613)

The same reaction in each source database:
- Rhea: N-terminal L-aspartyl-[protein] + L-leucyl-tRNA(Leu) = N-terminal L-leucyl-L-aspartyl-[protein] + tRNA(Leu) + H(+)

Names: aspartate/glutamate leucyltransferase
EC numbers: 2.3.2.29 (aspartate/glutamate leucyltransferase)
Source identifiers: Rhea 50420
MetaNetX MNXR169499
